diethyl-1,3,6,8-tetrahydro-1,3,6,8-tetraoxobenzo(lmn)(3,8)phenanthroline-2,7-diacetate
Mus musculus, Comparative Toxicogenomics Database, MeSH C552250

Interactions in context:
- diethyl-1,3,6,8-tetrahydro-1,3,6,8-tetraoxobenzo(lmn)(3,8)phenanthroline-2,7-diacetate inhibits the reaction [1-Methyl-4-phenylpyridinium results in increased expression of PIN1 protein] (PMID 23754278)
